Gluconeogenesis in Arabidopsis thaliana (Mouse-ear cress)

Class: Carbohydrate biosynthesis

Member: Triosephosphate isomerase, cytosolic, gene CTIMC (At3g55440), UniProt P48491, EC 5.3.1.1
  D-glyceraldehyde 3-phosphate = dihydroxyacetone phosphate [RHEA:18585]
  Location: Cytoplasm. Mitochondrion
Member: Phosphoenolpyruvate carboxykinase (ATP) 1, gene PCK1 (At4g37870), UniProt Q9T074, EC 4.1.1.49
  oxaloacetate + ATP = phosphoenolpyruvate + ADP + CO2 [RHEA:18617] PMID:19807880
  Cofactors: Mn(2+)
  Regulation: Allosterically activated by calcium. It may represent the only case of a monomeric, allosteric enzyme.
  Location: Cytoplasm
  Evidence for the pathway: by similarity
Member: Phosphoenolpyruvate carboxykinase (ATP) 2, gene PCK2 (At5g65690), UniProt B5X574, EC 4.1.1.49
  oxaloacetate + ATP = phosphoenolpyruvate + ADP + CO2 [RHEA:18617]
  Cofactors: Mn(2+)
  Regulation: Allosterically activated by calcium. It may represent the only case of a monomeric, allosteric enzyme.
  Location: Cytoplasm
  Function: Involved in the gluconeogenesis (By similarity). Catalyzes the conversion of oxaloacetate (OAA) to phosphoenolpyruvate (PEP) through direct phosphoryl transfer between the nucleoside triphosphate and OAA (By similarity).
  Evidence for the pathway: by similarity
Member: Glucose-6-phosphate isomerase 1, chloroplastic, gene PGI1 (At4g24620), UniProt Q8H103, EC 5.3.1.9
  alpha-D-glucose 6-phosphate = beta-D-fructose 6-phosphate [RHEA:11816]
  Regulation: Inhibited by glycerol-3-P (G3P).
  Location: Plastid, chloroplast stroma
  Function: Promotes the synthesis of starch in leaves.
